Phoenix Rising pathway of accelerated tumor repopulation
DNA Damage Response Proteins and Oxygen Modulate Prostaglandin E2 Growth Factor Release in Response to Low and High LET Ionizing Radiation. Christopher P. Allen, et al. Front Oncol. 2015;5:260. PMC4670845, F1

(A) Phoenix Rising pathway of accelerated tumor repopulation. The cascade is initiated by cleavage and activation of caspase 3, which also promotes programed cell death by apoptosis. Activated caspase 3 cleaves and activates phospholipase 2 that hydrolyzes fatty acid phospholipid bonds, releasing arachidonic acid and lysophospholipids. Arachidonic acid is converted to PGH2 by COX1 and COX2 peroxidases in the presence of oxygen; this step can be blocked by COX1–COX2 inhibitor indomethacin or hypoxia. Prostaglandin synthases generate the family of prostanoids, including PGD2, PGE2, and PGF2. PGE2 (and possibly other PGs) excreted from dying cells promote growth of surviving cells, accelerating tumor repopulation. (B) The DDR regulates cell fate after radiation damage. Proteins involved in DNA repair and damage checkpoint pathways crosstalk with programed cell death pathways to determine a variety of short- and long-term cell fates. Phoenix Rising and the DDR are linked through apoptosis and possibly other processes.

Candidate Homo sapiens genes, from OCR of the figure and alias matching: RPA2, CASP10, HPGDS, CHEK1, CASP14, CASP5, CASP2, CASP3, PRKDC, CASP4, RPA3, CASP8, CASP9, RPA1, CASP12, CHEK2, ATM, CASP7, RAD51, CASP6, GPR162, ATR, CASP1, PGD
